iRhto1108C (BioModels MODEL2408140001): Valine, leucine and isoleucine degradation
Organism: an unnamed organism
18 reactions and 17 genes.
The model assigns no subsystems; reactions are grouped by the KEGG pathway of their KEGG reaction, so a group may be only a fragment of its pathway.

1. acetyl-CoA C-acetyltransferase (ACACT40ir_c), EC 2.3.1.9
   2 acetyl-CoA -> acetoacetyl-CoA + CoA  (cytoplasm)
   Genes: ERG10

2. hydroxymethylglutaryl CoA synthase (HMGCOAS_c), EC 2.3.3.10
   acetoacetyl-CoA + acetyl-CoA + H2O -> CoA + H+ + 3-hydroxy-3-methylglutaryl-CoA  (cytoplasm)
   Genes: ERG13

3. isoleucine transaminase (ILETA_c), EC 2.6.1.42
   2-oxoglutarate + L-isoleucine <-> (S)-3-methyl-2-oxopentanoate + L-glutamate  (cytoplasm)
   Genes: BAT2 or rt6485

4. leucine transaminase (LEUTA_c), EC 2.6.1.42
   2-oxoglutarate + L-leucine <-> 4-methyl-2-oxopentanoate + L-glutamate  (cytoplasm)
   Genes: BAT2 or rt6485

5. valine transaminase (VALTA_c), EC 2.6.1.42
   2-oxoglutarate + L-valine <-> 3-methyl-2-oxobutanoate + L-glutamate  (cytoplasm)
   Genes: BAT2 or rt6485

6. isoleucine transaminase (ILETA_m), EC 2.6.1.42
   2-oxoglutarate + L-isoleucine <-> (S)-3-methyl-2-oxopentanoate + L-glutamate  (mitochondrion)
   Genes: BAT1

7. leucine transaminase (LEUTA_m), EC 2.6.1.42
   2-oxoglutarate + L-leucine <-> 4-methyl-2-oxopentanoate + L-glutamate  (mitochondrion)
   Genes: BAT1

8. valine transaminase (VALTA_m), EC 2.6.1.42
   2-oxoglutarate + L-valine <-> 3-methyl-2-oxobutanoate + L-glutamate  (mitochondrion)
   Genes: BAT1

9. acetyl-CoA C-acyltransferase (acetyl-CoA) (ACACT40i_x), EC 2.3.1.9
   acetoacetyl-CoA + CoA -> 2 acetyl-CoA  (peroxisome)
   Genes: POT1 or POTx2_rt or POTx3_rt

10. 3-oxoacid CoA-transferase (Succinyl-CoA: acetoacetate) (OCOAT1_m), EC 2.8.3.5
   Acetoacetate + succinyl-CoA -> acetoacetyl-CoA + succinate  (mitochondrion)
   Genes: rt4722

11. hydroxymethylglutaryl CoA synthase (HMGCOAS_m), EC 2.3.3.10
   acetoacetyl-CoA + acetyl-CoA + H2O -> CoA + H+ + 3-hydroxy-3-methylglutaryl-CoA  (mitochondrion)
   Genes: ERG13
   Note: YML126C was localized to both cytosol and mitochondria in yeast76 model. This is shut down to prevent acetyl-CoA transport via HMGCOAS_m and HMGCOA system. This will redirect the flux toward ACITL for cytosolic acetyl-CoA production. Closed in the default model.

12. methylglutaconyl-CoA hydratase (MGCH_m), EC 4.2.1.18
   3-hydroxy-3-methylglutaryl-CoA <-> 3-Methylglutaconyl-CoA + H2O  (mitochondrion)
   Genes: rt7760

13. (S)-3-hydroxyisobutyryl-CoA hydrolase (HIBH_m), EC 3.1.2.4
   H2O + (S)-3-Hydroxyisobutyryl-CoA <-> 3-Hydroxyisobutyrate + CoA + H+  (mitochondrion)
   Genes: EHD3

14. 3-hydroxyacyl-CoA dehydrogenase (2-methylacetoacetyl-CoA) (HACDm40_c)
   2-methyl-3-hydroxy-butyryl-CoA + NAD <-> 2-Methylacetoacetyl-CoA + H+ + NADH  (cytoplasm)
   Genes: HACDx_rt

15. acyl-CoA dehydrogenase (isobutyryl-CoA) (ACOADm30f_m), EC 1.3.8.1
   FAD + H+ + Isobutyryl-CoA <-> 2-Methylprop-2-enoyl-CoA + FADH2  (mitochondrion)
   Genes: ACADSB_rt

16. acyl-CoA dehydrogenase (2-methylbutyryl-CoA) (ACOADm40f_m), EC 1.3.8.1
   2-Methylbutanoyl-CoA + FAD + H+ <-> Trans-2-Methylbut-2-enoyl-CoA + FADH2  (mitochondrion)
   Genes: ACADSB_rt

17. acyl-CoA dehydrogenase (isovaleryl-CoA) (ACOADm50f_m), EC 1.3.8.4
   FAD + H+ + 3-isovaleryl-CoA <-> Dimethylacryloyl-CoA + FADH2  (mitochondrion)
   Genes: rt1644

18. methylcrotonyl-CoA carboxylase (MCCC_m), EC 6.4.1.4
   Dimethylacryloyl-CoA + ATP + bicarbonate -> 3-Methylglutaconyl-CoA + ADP + H+ + phosphate  (mitochondrion)
   Genes: (rt4499 or rt7326) and BPL1

Genes: ERG10, ERG13, BAT2, rt6485, BAT1, POT1, POTx2_rt, POTx3_rt, rt4722, EHD3, HACDx_rt, rt4499, rt7326, BPL1, ACADSB_rt, rt1644, rt7760